EC 3.4.22.31: ananain

Class: Hydrolases (EC 3.-.-.-) > Acting on peptide bonds (peptidases) (EC 3.4.-.-) > Cysteine endopeptidases (EC 3.4.22.-)
Reaction catalysed:
- Hydrolysis of proteins with broad specificity for peptide bonds. Best reported small molecule substrate Bz-Phe-Val-Arg-|-NHMec, but broader specificity than fruit bromelain
Comments:
- From stem of pineapple plant, Ananas comosus.
- Differs from stem and fruit bromelains in being inhibited by chicken cystatin.
- Belongs to peptidase family C1.

Swiss-Prot proteins (1 in 1 organisms):
- Ananas comosus (Pineapple) (Ananas ananas): AN1 (P80884)
